Automatic matches of the figure's words to Mus musculus gene names (unchecked): Mtr, Bhmt, dm

Caption: In the methionine cycle, homocysteine is remethylated to methionine through the methionine synthase enzyme (MTR) with vitamin B12 as a cofactor, or necessary catalyst for MTR activity. Methionine is then converted to SAM, which donates a methyl group and is converted to S-adenosylhomocysteine (SAH), which is then converted back to homocysteine. Histone and DNA methyltransferases transfer the methyl group from SAM to amino acids and bases on histone amino-terminal tails and to the 5 position of cytosine residues in DNA []. When MTR enzymatic activity is inhibited by reactive oxygen and nitrogen species, BHMT uses betaine to remethylate homocysteine to methionine. Betaine can be taken in through the diet or synthesized through the oxidation of choline in mitochondria. Abbreviations: Hcy, homocysteine; Met, methionine; SAM, S-adenosylmethionine; SAH, S-adenosylhomocysteine; BHMT, betaine homocysteine methyltransferase; ROS, reactive oxygen species; RNS, reactive nitrogen species; HMTs, histone methyltransferases; DNMTs, DNA methyltransferases.
Paper: The BHMT-betaine methylation pathway epigenetically modulates oligodendrocyte maturation. Sarah Sternbach, et al. PLoS One. 2021;16(5):e0250486. PMC8112889, F1
Pathway figure: Methionine metabolism
